Msrb3 (MGI:MGI:2443538)
GO-CAM causal activity model. Organism: Mus musculus.

Other statements:
- Msrb3 (located in mitochondrion) [sequence orthology: PMID 14699060]